MNXR205807: reaction in the MetaNetX namespace

Reaction: Hyocholic acid; gamma-Muricholate (MNXM1560626) [side 1] + 2 Na(+) (MNXM27) [side 1] = Hyocholic acid; gamma-Muricholate (MNXM1560626) [side 2] + 2 Na(+) (MNXM27) [side 2]
Mass and charge balanced. Transport between compartments.

The same reaction in each source database:
- VMH HYOCHOLt2: 2 Sodium [extracellular] + Hyocholic acid; gamma-Muricholate [extracellular] => 2 Sodium [cytosol] + Hyocholic acid; gamma-Muricholate [cytosol]
